Pathway figure: Schematic of an endothelial cell depicting VEGFR-1, VEGFR-2, and VEGFR-3 and the mechanisms of action of the antiangiogenic agents bevacizumab, aflibercept, ramucirumab and regorafenib
Paper: Current targeted therapies in the treatment of advanced colorectal cancer: a review. Andrew Moriarity, et al. Ther Adv Med Oncol. 2016 Jul;8(4):276-293. PMC4952023, F1

Caption: Schematic of an endothelial cell depicting VEGFR-1, VEGFR-2, and VEGFR-3 and the mechanisms of action of the antiangiogenic agents bevacizumab, aflibercept, ramucirumab and regorafenib. Bevacizumab and aflibercept bind to VEGF and interrupt the interaction with VEGF receptors. Regorafenib is a small-molecule multi-kinase inhibitor of which targets include VEGFR-1 and VEGFR-3. TAS-102 consists of trifluridine that is incorporated into DNA, inducing DNA dysfunction, including DNA strand breakage. Cetuximab and panitumumab are anti-EGFR treatments that result in disruption of the MAP kinase pathway.EGFR, endothelial growth-factor receptor; VEGF, vascular endothelial growth factor; VEGFR, vascular endothelial growth-factor receptor; DNA, deoxyribonucleic acid; MAP, a protein kinase signaling pathway.
